Pathway figure: Neural control of inflammation by the greater splanchnic nerves
Paper: Neural control of inflammation by the greater splanchnic nerves. Davide Martelli, et al. Temperature (Austin). 2014 Apr-Jun;1(1):14-15. PMC4972513, F1
Automatic matches of the figure's words to Homo sapiens gene names (unchecked): GNAO1, GNAI2, ARMC9, GNAI3, BAAT, GNAT1, GNAT2, TNF, GNAZ, GNAI1, GNAT3

Caption: Figure 1. Immune challenges such as i.v. LPS are sensed peripherally but are relayed to the central nervous system (CNS) mainly by humoral signals. In response to immune challenge, the brain activates two distinct sets of sympathetic pathways: the efferent motor pathway of the inflammatory reflex and the sympathetic outputs that cause tachycardia and fever. The efferent motor pathway of the inflammatory reflex traverses the greater splanchnic sympathetic nerves, which in turn drive the post-ganglionic sympathetic nerves to the spleen, liver, gastro-intestinal (GI) tract and adrenal glands. The final effect of this reflex is to inhibit TNFα production. Fever is caused by activation of sympathetic pathways to brown adipose tissue (BAT), cutaneous blood vessels (CBV) and the heart, raising body temperature and heart rate.
